Vascular cell adhesion protein 1 (gene VCAM1, UniProt P19320, HMDBP02667, locus 1p32-p31); also called CD106 antigen, INCAM-100, V-CAM 1, VCAM-1

Organism: Homo sapiens
Type: enzyme
Location: Membrane; Single-pass type I membrane protein
General function: Involved in cell-cell adhesion
Specific function: Important in cell-cell recognition. Appears to function in leukocyte-endothelial cell adhesion. Interacts with the beta-1 integrin VLA4 on leukocytes, and mediates both adhesion and signal transduction. The VCAM1/VLA4 interaction may play a pathophysiologic role both in immune responses and in leukocyte emigration to sites of inflammation
Domains: I-set (PF07679), ig (PF00047), C2-set (PF05790)

Associated metabolites
8-Hydroxycarvedilol (PMID 17139284, 17016423, 15374848); Ethanol (PMID 18165316)

Gene Ontology
Component: integral to membrane; intrinsic to membrane; membrane; cell part; membrane part
Process: cell-cell adhesion; cell adhesion; cellular process

References
PMID 14702039, PMID 15489334, PMID 16710414, PMID 15340161, PMID 16335952, PMID 2688898, PMID 1699207, PMID 1707873, PMID 1715583, PMID 1379595, PMID 1707234, PMID 1377228, PMID 7531291, PMID 7539925, PMID 15299708